A lipid-related gene of Mus musculus (LIPID MAPS Proteome Database).

EC Number: 1.1.1.270
Catalytic Activity: 17-beta-estradiol + NAD(P)(+) = estrone + NAD(P)H.
Catalytic Activity: A 3-beta-hydroxysteroid + NADP(+) = a 3- oxosteroid + NADPH.
Function: Responsible for the reduction of the keto group on the C-3 of sterols.
Pathway: Steroid biosynthesis; estrogen biosynthesis.
Pathway: Steroid biosynthesis; zymosterol biosynthesis; zymosterol from lanosterol: step 5/6.
Similarity: Belongs to the short-chain dehydrogenases/reductases (SDR) family. ERG27 subfamily. {ECO:0000305}.
Subcellular Location: Cell membrane; Single-pass membrane protein.
Tissue Specificity: Most abundant in ovaries of pregnant animals. Present also in nonpregnant animals in ovaries, mammary gland, liver, kidney and testis.
KEGG pathways: Ovarian steroidogenesis; Steroid biosynthesis; Steroid hormone biosynthesis
GO function: 3-keto sterol reductase activity (IDA); estradiol 17-beta-dehydrogenase activity (IEA)
GO process: cholesterol biosynthetic process (IDA); estrogen biosynthetic process (IEA)
GO component: endoplasmic reticulum (IDA); integral component of membrane (IEA); plasma membrane (IEA)
Domains: Glucose/ribitol dehydrogenase; NAD(P)-binding domain; Short-chain dehydrogenase/reductase SDR

The entry described above is Hsd17b7, hydroxysteroid (17-beta) dehydrogenase 7 (Mus musculus).